Lipoprotein biosynthesis (signal peptide cleavage) in Staphylococcus epidermidis (strain ATCC 35984 / DSM 28319 / BCRC 17069 / CCUG 31568 / BM 3577 / RP62A)

Class: Protein modification

Member: Lipoprotein signal peptidase, gene lspA (SERP0762), UniProt Q5HPZ5, EC 3.4.23.36
  Release of signal peptides from bacterial membrane prolipoproteins. Hydrolyzes -Xaa-Yaa-Zaa-|-(S,diacylglyceryl)Cys-, in which Xaa is hydrophobic (preferably Leu), and Yaa (Ala or Ser) and Zaa (Gly or Ala) have small, neutral side chains.
  Location: Cell membrane; Multi-pass membrane protein
  Evidence for the pathway: by sequence model
